MNXR119660: reaction in the MetaNetX namespace

Reaction: an oxidized rusticyanin + a reduced CycA1 cytochrome = a reduced rusticyanin + an oxidized CycA1 cytochrome
Mass and charge balanced.
Compounds:
- an oxidized rusticyanin (MNXM12551; metacycM:Oxidized-Rusticyanins), H2CuN2S2*4, charge 2, SMILES [*]N[Cu+2](N[*])(S[*])S[*]
- a reduced CycA1 cytochrome (MNXM147425; metacycM:Reduced-CycA1-cytochromes), C34H32FeN4O4S2*2, charge -2, SMILES [*]SC(C)C1=C(C)C2=CC3=C(C(C)S[*])C(C)=C4C=C5C(C)=C(CCC(=O)[O-])C6=[N+]5[Fe-2]5(N7C(=CC1=[N+]25)C(C)=C(CCC(=O)[O-])C7=C6)N43
- a reduced rusticyanin (MNXM12877; metacycM:Reduced-Rusticyanins), H2CuN2S2*4, charge 1, SMILES [*]N[Cu+](N[*])(S[*])S[*]
- an oxidized CycA1 cytochrome (MNXM147436; metacycM:Oxidized-CycA1-cytochromes), C34H32FeN4O4S2*2, charge -1, SMILES [*]SC(C)C1=C(C)C2=CC3=C(C(C)S[*])C(C)=C4C=C5C(C)=C(CCC(=O)[O-])C6=[N+]5[Fe-]5(N7C(=CC1=[N+]25)C(C)=C(CCC(=O)[O-])C7=C6)N43

The same reaction in each source database:
- MetaCyc RXN-15832: a reduced CycA1 cytochrome + an oxidized rusticyanin <= a reduced rusticyanin + an oxidized CycA1 cytochrome
